GPR52 (G protein-coupled receptor 52)
Signalling relations curated in SPIKE. Organism: Homo sapiens.

- Member of: Rhodopsin-alpha (family)